Olfr1281 (MGI:MGI:3031115)
GO-CAM causal activity model. Organism: Mus musculus.

Annotated activities:
- Or4k37 acts causally upstream of or within G protein-coupled receptor signaling pathway [sequence alignment: PMID 14611657]
- Or4k37 acts causally upstream of or within sensory perception of smell [sequence alignment: PMID 14611657]
- Or4k37 has olfactory receptor activity [sequence alignment: PMID 14611657]
Other statements:
- Or4k37 (located in membrane) [sequence alignment: PMID 14611657]